RHEA:33807: phenacrylate decarboxylase

Enzyme classification: EC 4.1.1.102, phenacrylate decarboxylase
Equation: (E)-ferulate + H(+) = 2-methoxy-4-vinylphenol + CO2
Left side:
- (E)-ferulate [trans-ferulate]: CHEBI:29749; formula C10H9O4, charge -1; SMILES COc1cc(/C=C/C(=O)[O-])ccc1O
- H(+) [hydron]: CHEBI:15378; formula H, charge 1; SMILES [H+]
Right side:
- 2-methoxy-4-vinylphenol: CHEBI:42438; formula C9H10O2, charge 0; SMILES C=Cc1ccc(O)c(OC)c1
- CO2 [carbon dioxide]: CHEBI:16526; formula CO2, charge 0; SMILES O=C=O
Reaction SMILES (left to right): COC1=C(O)C=CC(/C=C/C(=O)[O-])=C1.[H+]>>C=CC1=CC(OC)=C(O)C=C1.O=C=O
Status: approved, chemically balanced.
Cross-references: KEGG R11071; MetaCyc RXN-801

Enzymes curated in Swiss-Prot (6 proteins, 6 organisms):
- Bacillus subtilis (strain 168): padC, Phenolic acid decarboxylase PadC (O07006; physiological direction left-to-right; experimental; PMID:9546183)
- Lactiplantibacillus plantarum (strain ATCC BAA-793 / NCIMB 8826 / WCFS1) (Lactobacillus plantarum): padA, Phenolic acid decarboxylase (F9ULL2; physiological direction left-to-right; experimental; PMID:29934329)
- Saccharomyces cerevisiae (strain ATCC 204508 / S288c) (Baker's yeast): FDC1, Ferulic acid decarboxylase 1 (Q03034; experimental; PMID:20471595, PMID:25647642, PMID:25862228, PMID:26083754)
- Aspergillus niger (strain ATCC MYA-4892 / CBS 513.88 / FGSC A1513): fdc1, Ferulic acid decarboxylase 1 (A2QHE5; by sequence model)
- Candida dubliniensis (strain CD36 / ATCC MYA-646 / CBS 7987 / NCPF 3949 / NRRL Y-17841) (Yeast): FDC1, Ferulic acid decarboxylase 1 (B9WJ66; by sequence model)
- Vibrio cholerae serotype O1 (strain ATCC 39315 / El Tor Inaba N16961): padC, Phenolic acid decarboxylase (Q9KPX2; physiological direction left-to-right; by similarity)

Literature: PMID:20471595, PMID:25862228, PMID:9546183, PMID:18416556, PMID:26083754, PMID:25647642
